Possible Homo sapiens genes, matched automatically to the figure's text: ERBB2, ERBB3, EGFR, GRB2, PDK1, PTEN, MDM2, BAD, TSC1, MTOR

Caption: PI3K/AKT and RAS/EGFR/ERK pathways. Class IA PI3K are heterodimers consisting of a p85α regulatory subunit and a p110α catalytic subunit (encoded by PIK3CA). The p85α regulatory subunit normally stabilizes p110α and inhibits its catalytic activity. Activation of the PI3K pathway via ligand binding to transmembrane RTKs such as EGFR, ERBB2, and ERBB3, results in phosphorylation of p85α and activation of the p110α catalytic subunit. Once activated, PI3K phosphorylates PIP2 at the plasma membrane to produce the lipid second messenger, PIP3. This step is inhibited by PTEN, which dephosphorylates PIP3 to PIP2. PIP3 binds to PDK1 which phosphorylates and activates AKT. Activated AKT phosphorylates TSC1/2, leading to mTOR activation and increased protein synthesis and cell growth. AKT increases cell proliferation by phosphorylating GSK3 which normally regulates the degradation of cyclin D. In addition, activation of AKT promotes cell survival by inhibiting proapoptotic factors such as BAD and FOXO transcription factors, and by phosphorylating MDM2 which antagonizes p53-mediated apoptosis. Other PI3K activation pathways depend on adaptor proteins such as GRB2, which binds to and activates SOS, stimulating RAS and independent activation of p110α. A Ras-binding domain in p110α also mediates activation by RAS. RAS-mediated recruitment to the plasma membrane activates RAF, which in turn activates MEK and ERK, respectively. ERK phosphorylates several proteins that control cell proliferation and cell cycle progression. Somatic mutation frequencies in cervical squamous cell carcinomas are shown next to each gene []. Abbreviations: RTKs, receptor tyrosine kinases; ERBB2, erb-b2 receptor tyrosine kinase 2; ERBB3, erb-b2 receptor tyrosine kinase 3; EGFR, epidermal growth factor receptor; PI3K, phosphatidylinositol 3-kinases; AKT, protein kinase B; mTOR, mammalian target of rapamycin; PTEN, phosphatase and tensin homolog; PIK3CA, phosphatidylinositol 3-kinase catalytic subunit alpha; PDK1, phosphoinositide-dependent kinase; PIP2, phosphatidylinositol 4,5-bisphosphate; PIP3, phosphatidylinositol 3,4,5-trisphosphate; TSCL1/2, T-cell leukemia 1 and 2; GSK, glycogen synthase kinase; BAD, Bcl-2-associated death promoter; FOXO, forkhead box, O subclass; MDM2, mouse double minute 2 homolog; SHC, Src homology 2 domain-containing; GRB2, growth factor receptor-bound protein 2; SOS, son of sevenless; RAS, retrovirus-associated DNA sequences; RAF, rapidly accelerated fibrosarcoma; MEK, mitogen-activated protein kinase; ERK, extracellular signal–regulated kinases.
Paper: Somatic Host Cell Alterations in HPV Carcinogenesis. Tamara R. Litwin, et al. Viruses. 2017 Aug;9(8):206. PMC5580463, Figure 4
Pathway figure: PI3K/AKT and RAS/EGFR/ERK pathways
